Pathway figure: The glycolytic blockage in the triple deletion strain, GL3
Paper: Opening a Novel Biosynthetic Pathway to Dihydroxyacetone and Glycerol in Escherichia coli Mutants through Expression of a Gene Variant (fsaAA129S) for Fructose 6-Phosphate Aldolase . Emma Guitart Font, et al. Int J Mol Sci. 2020 Dec;21(24):9625. PMC7767278, F1

Caption: Schematic of the glycolytic blockage in the triple deletion strain, GL3. Genes encoding relevant enzyme activities are fbaA (fructose 1,6-bisphosphate aldolase A), pfkA (phosphofructokinase A), pfkB (phosphofructokinase B), pgi (phosphoglucose isomerase), tpiA (triosephosphate isomerase), zwf (glucose 6-phosphate dehydrogenase), EIIGlc (glucose-specific enzyme II of the PEP-dependent sugar:phosphotransferase system, PTS), FRT = FLP recognition site.
